Curated chemical-gene interactions, Comparative Toxicogenomics Database
Organism: Sus scrofa

The compound results in increased expression of protein:
- HSP70, HSPD1, IGKV4-51, MCM7, NAALAD2, RAB11FIP5, SPON1 (PMID 17727805)

Interactions in context:
- Chloroquine inhibits the reaction [the compound results in increased expression of HSP70 protein] (PMID 17727805)
- TLR9 protein affects the reaction [the compound results in increased expression of HSP70 protein] (PMID 17727805)
- Chloroquine inhibits the reaction [the compound results in increased expression of HSPD1 protein] (PMID 17727805)
- TLR9 protein affects the reaction [the compound results in increased expression of HSPD1 protein] (PMID 17727805)

Compound: CPG-oligonucleotide (MeSH C408982)
